Regulator: SGSM2 (small G protein signaling modulator 2)
Species: Homo sapiens
Database: CollecTRI2
Regulator class: DNA-binding transcription factor
Content: signed links from curated resources and from text mining of abstracts (ExTRI2); counts in brackets are statements of an increase or a decrease

Activated targets (5):
- CDH1 (cadherin 1): ExTRI2; PMID 30744493
- CTNNB1 (catenin beta 1): ExTRI2; PMID 30744493
- PXN (paxillin): ExTRI2; PMID 30744493
- RAB33B (RAB33B, member RAS oncogene family): ExTRI2; PMID 21808068
- RAP1A (RAP1A, member of RAS oncogene family): ExTRI2; PMID 35264562

Repressed targets (2):
- SNAI1 (snail family transcriptional repressor 1): ExTRI2; PMID 30744493
- TWIST1 (twist family bHLH transcription factor 1): ExTRI2; PMID 30744493

Targets with no sign in the literature, given a positive sign by the database's default rules (1):
- RAB32 (RAB32, member RAS oncogene family): ExTRI2; PMID 21808068
